Biosynthesis of phenolic acids in plants via the shikimic acid pathway
Therapeutic Potential of Plant Phenolic Acids in the Treatment of Cancer. Mariam Abotaleb, et al. Biomolecules. 2020 Feb;10(2):221. PMC7072661, F2

Biosynthesis of phenolic acids in plants via the shikimic acid pathway. Adapted from [].
